T-box(Trp) regulon
Staphylococcus capitis SK14, RegPrecise 3

Biological process: Amino acid metabolism
Effector: Trp-tRNA
Regulator family: RF00230
Regulog: T-box(Trp) - Staphylococcaceae
Regulator type: RNA regulatory element
Size: 7 genes in 1 operons
Method: comparative genomics reconstruction; positions are relative to the first gene's start codon

Regulated operons:
- trpE-trpG-trpD-trpC-trpF-trpB-trpA. Element: TAATTTGAATGAATA... at -419 (score 63.5); TTTAAGCAAAATGTA... at -220 (score 62.6). Genes: trpE (STACA0001_1613): Anthranilate synthase, aminase component (EC 4.1.3.27) # TrpAa; trpG (STACA0001_1614): Anthranilate synthase, amidotransferase component (EC 4.1.3.27) # TrpAb; trpD (STACA0001_1615): Anthranilate phosphoribosyltransferase (EC 2.4.2.18); trpC (STACA0001_1616): Indole-3-glycerol phosphate synthase (EC 4.1.1.48); trpF (STACA0001_1617): Phosphoribosylanthranilate isomerase (EC 5.3.1.24); trpB (STACA0001_1618): Tryptophan synthase beta chain (EC 4.2.1.20); trpA (STACA0001_1619): Tryptophan synthase alpha chain (EC 4.2.1.20).
